GPAHex-A synthetic biology platform for Type IV–V glycopeptide antibiotic production and discovery
GPAHex-A synthetic biology platform for Type IV–V glycopeptide antibiotic production and discovery. Min Xu, et al. Nat Commun. 2020;11:5232. PMC7567792, F1

a Representatives of GPAs. b pAMX4 bearing the GPA synthetic cassettes originated from the A47934 BGC for making the GPAHex production chassis. Genes are colored according to their functions: cyan (resistance), white (unknown), green (regulation), dark orange (Hpg biosynthesis), orange (Dpg biosynthesis), blue (transportation), olive (Bht biosynthesis), pink (Tyr/Trp/Hpg biosynthesis), and gray (pESAC13 plasmid backbone). c Biosynthetic pathway for producing Trp, Tyr, and Hpg. d Biosynthetic pathway for producing Dpg. e Biosynthetic pathway on pAMX4 for producing Bht. Aromatic amino acids are colored according to their biosynthetic genes.
